# The Ferrous Iron Transporter (IroT/MavN) Family (TC 2.A.132)

Transporter Classification Database family. Class 2: Electrochemical Potential-driven Transporters; subclass 2.A: Porters (uniporters, symporters, antiporters). 8 transport systems.

2.A.132.1.1  The ferrous iron transporter, IroT or MavN, of 638 aas and 8 - 10 TMSs (Portier et al. 2015; Isaac et al. 2015)
  Example: IroT or MavN of Legionella pneumophila
  Protein: Q5ZRR5 - Uncharacterized protein - Legionella pneumophila subsp. pneumophila (strain Philadelphia 1 / ATCC 33152 / DSM 7513) - 8 TMS

2.A.132.1.2  Uncharacterized protein of 703 aas and probably 10 TMSs with five pairs of TMSs in a 2 + 2 + 2 + 2 + 2 TMS arrangement.
  Example: UP of Rickettsiella grylli
  Protein: A8PKS6 - Putative membrane protein - Rickettsiella grylli - 9 TMS

2.A.132.1.3  Uncharacterized protein of 695 aas and 9 - 10 TMSs.
  Example: UP of Legionella geestiana
  Protein: WP_028387326 - WP_028387326.1 hypothetical protein - Legionella geestiana - 5 TMS

2.A.132.1.4  Uncharacterized protein of 625 aas and 10 putative TMSs.
  Example: UP of Coxiellaceae bacterium RA15029
  Protein: RDH39986.1 - hypothetical protein CFE62_006190 - Coxiellaceae bacterium RA15029 - 9 TMS

2.A.132.1.5  Putative Fe2+ transporter of 545 aas and 7 or 8 TMSs. It may be C-terminally truncated.
  Example: IroT homologue of Thiotrichales bacterium
  Protein: PCI36980.1 - hypothetical protein COB50_04120 - Thiotrichales bacterium - 7 TMS

2.A.132.1.6  Uncharacterized protein of 736 aas and 9 (or 10) TMSs in a 2 + 2 + 2 + 2 +1 arrangement with large hydrohilic regions between TMSs 2 and 3, and at the C-terminus of the protein.
  Example: UP of Tatlockia micdadei
  Protein: WP_083011701.1 - hypothetical protein - Tatlockia micdadei - 7 TMS

2.A.132.1.7  Uncharacterized protein of 725 aas and 9 apparent TMSs.
  Example: UP of Legionella feeleii
  Protein: WP_115174299.1 - hypothetical protein - Legionella feeleii - 5 TMS

2.A.132.1.8  Uncharacterized protein of 749 aas and 9 TMSs.
  Example: UP of Candidatus Rickettsiella viridis
  Protein: WP_126322150.1 - hypothetical protein - Candidatus Rickettsiella viridis - 7 TMS